IDI1: pathway-derived functional interactions
Reactome functional interaction network. Organism: Homo sapiens.

- IDI1 is acted on by [expression control] SREBF1, SREBF2.